Pathway figure: Harnessing autophagy to fight SARS‐CoV‐2: An update in view of recent drug development efforts
Paper: Harnessing autophagy to fight SARS‐CoV‐2: An update in view of recent drug development efforts. Theo Rein. J Cell Biochem. 2022 Feb;123(2):155-160. PMC9088732, F1

Caption: Severe acute respiratory syndrome coronavirus‐2 (SARS‐CoV‐2) replication and endosomal/autophagic pathways, simplified scheme. Current knowledge supports both beneficial and detrimental effects of the autophagic pathway for SARS‐CoV‐2 replication. A major entry route for the virus is endocytic uptake, which requires lysosomal acidification for viral RNA release. The autophagic pathway is a multifactorial and multistep pathway with a vast range of possibilities for pharmacological targeting. In the more initial phases, phagophores, and double‐membrane vesicles (DMVs) are formed, most likely from the endoplasmic reticulum, possibly also promoted by some coronavirus proteins. SARS‐CoV‐2 replication takes place at the endoplasmic reticulum as well, at very similar, if not identical, membrane structures. SARS‐CoV‐2 inhibits the last step of autophagy leading to viral degradation, that is, the fusion of autophagosomes with lysosomes to form autolysosomes, thus inhibiting autophagic flux. Accordingly, compounds impacting autophagy are expected to be efficient in fighting SARS‐CoV‐2 only if they enhance autophagic flux
